Left side:
- 3-O-(beta-D-glucopyranosyl)-2alpha-acetoxyisomotiol [3-O-(β-D-glucopyranosyl)-2α-acetoxyisomotiol]: CHEBI:232477; formula C38H62O8, charge 0; SMILES CC(=O)O[C@@H]1C[C@]2(C)C3=C(CC[C@H]2C(C)(C)[C@H]1O[C@@H]1O[C@H](CO)[C@@H](O)[C@H](O)[C@H]1O)[C@@]1(C)CC[C@]2(C)[C@@H](C(C)C)CC[C@H]2[C@]1(C)CC3
- 2 x reduced [NADPH--hemoprotein reductase]: GENERIC:11964; reactive part FMNH2 (CHEBI:57618)
- 2 x O2 [dioxygen]: CHEBI:15379; formula O2, charge 0; SMILES O=O
Right side:
- fuscoatroside: CHEBI:232480; formula C38H61O10, charge -1; SMILES CC(=O)O[C@@H]1C[C@]2(C)C3=C(CC[C@H]2C(C)(C)[C@H]1O[C@@H]1O[C@H](CO)[C@@H](O)[C@H](O)[C@H]1O)[C@@]1(C)CC[C@](C)([C@H](C)C(C)C)[C@@H](C(=O)[O-])[C@]1(C)CC3
- 2 x oxidized [NADPH--hemoprotein reductase]: GENERIC:11965; reactive part FMN (CHEBI:58210)
- 2 x H2O [water]: CHEBI:15377; formula H2O, charge 0; SMILES O
- 3 x H(+) [hydron]: CHEBI:15378; formula H, charge 1; SMILES [H+]
Reaction SMILES (left to right): [H][C@@]12CC[C@H](C(C)C)[C@@]1(C)CC[C@]1(C)C3=C(CC[C@@]21C)[C@@]1(C)C[C@@H](OC(C)=O)[C@H](O[C@@H]2O[C@H](CO)[C@@H](O)[C@H](O)[C@H]2O)C(C)(C)[C@]1([H])CC3.CC1=C(C)C=C2C(=C1)NC1=C(NC(=O)NC1=O)N2C[C@H](O)[C@H](O)[C@H](O)COP(=O)([O-])[O-].CC1=C(C)C=C2C(=C1)NC1=C(NC(=O)NC1=O)N2C[C@H](O)[C@H](O)[C@H](O)COP(=O)([O-])[O-].O=O.O=O>>[H][C@@]12CCC3=C(CC[C@@]4(C)[C@H](C(=O)[O-])[C@@](C)([C@H](C)C(C)C)CC[C@]34C)[C@@]1(C)C[C@@H](OC(C)=O)[C@H](O[C@@H]1O[C@H](CO)[C@@H](O)[C@H](O)[C@H]1O)C2(C)C.CC1=C(C)C=C2C(=C1)/N=C1/C(=O)[N-]C(=O)N=C1N2C[C@H](O)[C@H](O)[C@H](O)COP(=O)([O-])[O-].CC1=C(C)C=C2C(=C1)/N=C1/C(=O)[N-]C(=O)N=C1N2C[C@H](O)[C@H](O)[C@H](O)COP(=O)([O-])[O-].[H]O[H].[H]O[H].[H+].[H+].[H+]
Status: approved, chemically balanced.

Enzymes curated in Swiss-Prot (1 proteins, 1 organisms):
- Humicola fuscoatra (Tomato root rot fungus): fsoE, Cytochrome P450 monooxygenase fsoE (P9WEG9; physiological direction left-to-right; experimental; PMID:38654452)

Literature: PMID:38654452

These participants make up RHEA:82755: 3-O-(beta-D-glucopyranosyl)-2alpha-acetoxyisomotiol + 2 reduced [NADPH--hemoprotein reductase] + 2 O2 = fuscoatroside + 2 oxidized [NADPH--hemoprotein reductase] + 2 H2O + 3 H(+)
